Reaction: 5-oxo-L-proline (MNXM722719) + a dipeptide with an N-terminal L-histidine (MNXM743818) = a pyroglutamyl-histidyl-L-amino acid tripeptide (MNXM743817) + H2O (WATER)
Not balanced or not checked.
Compounds:
- 5-oxo-L-proline (MNXM722719; chebi:58402), C5H6NO3, charge -1, SMILES O=C1CC[C@@H](C(=O)[O-])N1
- a dipeptide with an N-terminal L-histidine (MNXM743818; metacycM:CPD-20645), C8H11N4O3*, charge 0, SMILES [*][C@H](NC(=O)[C@@H]([NH3+])CC1=CNC=N1)C(=O)[O-]
- a pyroglutamyl-histidyl-L-amino acid tripeptide (MNXM743817; metacycM:CPD-20644), C13H15N5O5*, charge -1, SMILES [*][C@H](NC(=O)[C@H](CC1=CNC=N1)NC(=O)[C@@H]1CCC(=O)N1)C(=O)[O-]
- H2O (WATER; mnx:WATER), H2O, charge 0, SMILES [H]O[H]

The same reaction in each source database:
- MetaCyc: a pyroglutamyl-histidyl-L-amino acid tripeptide + H2O => 5-oxo-L-proline + a dipeptide with an N-terminal L-histidine

Names: pyroglutamyl-peptidase II
EC numbers: 3.4.19.6 (pyroglutamyl-peptidase II)
Source identifiers: MetaCyc RXN-19149
MetaNetX MNXR164222
